4 reactions in ModelSEED biochemistry, ordered through shared intermediates.

1. L-ribulose-5-phosphate 3-epimerase (rxn02321): L-ribulose-5-phosphate <=> L-Xylulose 5-phosphate. EC 5.-.-.-, 5.1.3.1, 5.1.3.22; dG'0 0.2 +/- 0.2 kcal/mol (openTECR)
2. L-ribulose-5-phosphate 4-epimerase (rxn04082): L-ribulose-5-phosphate <=> D-Xylulose5-phosphate. EC 5.1.3.4; dG'0 -0.1 +/- 0.1 kcal/mol (openTECR)
3. R07677 (rxn07492): H2O + L-Ascorbate 6-phosphate <=> 3-keto-L-gulonate-6-phosphate. EC 3.1.1.-
4. 3-dehydro-L-gulonate-6-phosphate carboxy-lyase (rxn04928): H+ + 3-keto-L-gulonate-6-phosphate => CO2 + L-Xylulose 5-phosphate. EC 4.1.1.85

These steps belong to the MetaCyc pathway L-ascorbate degradation I (bacterial, anaerobic).
Classes: L-Ascorbate Degradation; Carboxylate Degradation; Degradation/Utilization/Assimilation